A lipid-related gene of Drosophila melanogaster (LIPID MAPS Proteome Database).

GO function: kinase binding (IPI); phosphatidylinositol 3-kinase regulator activity (ISS)
GO process: insulin receptor signaling pathway (TAS); lipid phosphorylation (IDA); phosphatidylinositol phosphorylation (IDA); positive regulation of cell size (TAS); positive regulation of growth (TAS); protein phosphorylation (IDA); regulation of cell proliferation (IMP); regulation of cell size (IMP); regulation of organ growth (NAS); regulation of phosphatidylinositol 3-kinase activity (ISS)
GO component: phosphatidylinositol 3-kinase complex, class IA (NAS)
Domains: PI3 kinase, P85 regulatory subunit; SH2 domain

This is Pi3K21B, CG2699 gene product from transcript CG2699-RE (Drosophila melanogaster).